# FMN - Bacillales

Organism: Bacillales
Source: RegPrecise 3
Regulator type: RNA regulatory element
Genomes: Bacillus clausii KSM-K16 (4 genes); Oceanobacillus iheyensis HTE831 (4 genes); Bacillus subtilis subsp. subtilis str. 168 (5 genes); Bacillus cereus ATCC 14579 (5 genes); Geobacillus kaustophilus HTA426 (5 genes); Bacillus halodurans C-125 (4 genes); Bacillus licheniformis DSM 13 (5 genes); Bacillus pumilus SAFR-032 (4 genes); Paenibacillus sp. JDR-2 (5 genes); Bacillus amyloliquefaciens FZB42 (5 genes); Anoxybacillus flavithermus WK1 (4 genes)

Regulated gene orthologs, most conserved first:
- ribE (Riboflavin synthase alpha chain (EC 2.5.1.9)): 11 of 11 genomes (ABC1811, OB3215, BSU23270, BC4110, GK2296, BH1555, BLi02474, BPUM_2061, Pjdr2_2350, RBAM_021410, Aflv_1016)
- ribH (6,7-dimethyl-8-ribityllumazine synthase (EC 2.5.1.9)): 11 of 11 genomes (ABC1813, OB3213, BSU23250, BC4112, GK2294, BH1557, BLi02472, BPUM_2059, Pjdr2_2352, RBAM_021390, Aflv_1018)
- ribBA (3,4-dihydroxy-2-butanone 4-phosphate synthase / GTP cyclohydrolase II (EC 3.5.4.25)): 9 of 11 genomes (ABC1812, BSU23260, BC4111, GK2295, BH1556, BLi02473, Pjdr2_2351, RBAM_021400, Aflv_1017)
- ribD (Diaminohydroxyphosphoribosylaminopyrimidine deaminase (EC 3.5.4.26) / 5-amino-6-(5-phosphoribosylamino)uracil reductase (EC 1.1.1.193)): 8 of 11 genomes (BSU23280, BC4109, GK2297, BH1554, BLi02475, Pjdr2_2349, RBAM_021420, Aflv_1015)
- ribU (Substrate-specific component RibU of riboflavin ECF transporter): 7 of 11 genomes (OB2329, BSU23050, BC1482, GK1760, BLi02444, BPUM_2038, RBAM_021200)
- impX (Predicted riboflavin transporter, EamA family): 2 of 11 genomes (ABC3060, Pjdr2_2015)
- ribB (3,4-dihydroxy-2-butanone 4-phosphate synthase): 2 of 11 genomes (OB3214, BPUM_2060)

Biological process: Riboflavin biosynthesis
Effector: Flavin mononucleotide
Regulator family: RF00050
